Glycerol degradation via glycerol kinase pathway in Vibrio cholerae serotype O1 (strain ATCC 39315 / El Tor Inaba N16961)

Class: Polyol metabolism

Sub-pathway: sn-glycerol 3-phosphate from glycerol
Step 1 of 1: Glycerol kinase, gene glpK (VC_A0744), UniProt Q9KLJ9, EC 2.7.1.30
  glycerol + ATP = sn-glycerol 3-phosphate + ADP + H(+) [RHEA:21644]
  Regulation: Inhibited by fructose 1,6-bisphosphate (FBP).
  Function: Key enzyme in the regulation of glycerol uptake and metabolism. Catalyzes the phosphorylation of glycerol to yield sn-glycerol 3-phosphate.
  Evidence for the pathway: by sequence model

Sub-pathway: glycerone phosphate from sn-glycerol 3-phosphate (anaerobic route)
Step 1 of 1: Anaerobic glycerol-3-phosphate dehydrogenase subunit B, gene glpB (VC_A0748), UniProt Q9KLJ6, EC 1.1.5.3
  a quinone + sn-glycerol 3-phosphate = dihydroxyacetone phosphate + a quinol [RHEA:18977]
  Cofactors: FMN
  Function: Conversion of glycerol 3-phosphate to dihydroxyacetone. Uses fumarate or nitrate as electron acceptor.
  Evidence for the pathway: by sequence model
